Organisms with evidence: Nicotiana tabacum, Solanum tuberosum
Source: MetaCyc

Reaction steps:
1. methylsalicylate + H2O => H+ + salicylate + methanol (EC 3.1.1.1)
   enzyme: methylsalicylate esterase [Nicotiana tabacum], encoded by SABP2 (LOC107791137); inhibited by acibenzolar-S-methyl (competitive), salicylate (competitive)
   enzyme: methylsalicylate esterase, gene not recorded; inhibited by salicylate (competitive), 2,2,2,2'-tetra-fluoroacetophenone (competitive)
   enzyme: methylsalicylate esterase [Solanum tuberosum], encoded by MES1
2. acibenzolar-S-methyl + H2O => acibenzolar + methanol (EC 3.1.1.1)
   enzyme: acibenzolar-S-methyl esterase [Nicotiana tabacum], encoded by SABP2 (LOC107791137); inhibited by acibenzolar-S-methyl (competitive)

Genes (2): SABP2, MES1

The pathway described above is: methylsalicylate degradation

Identifier: PWY18C3-24
Pathway class: Metabolic Clusters; Phenylpropanoid Derivative Degradation
Linked pathways: methylsalicylate -> methylsalicylate biosynthesis
Expected taxonomic range: Magnoliopsida
Expected taxonomic range: Magnoliopsida
